Regulon: PreQ1 regulon
Species: Clostridium acetobutylicum ATCC 824
Database: RegPrecise 3
Biological process: Queuosine biosynthesis
Effector: Pre-queuosine1
Regulator family: RF00522
Regulog: PreQ1 - Clostridiaceae
Regulator type: RNA regulatory element
Size: 7 genes in 2 operons
Method: comparative genomics reconstruction; positions are relative to the first gene's start codon

Regulated operons:
Operon queT
  Element: ATTTAAGACAGTTCG... at -57 (score 24.5)
  queT (CAC2413): Substrate-specific component QueT (COG4708) of predicted queuosine-regulated ECF transporter
Operon COG1924-COG1775-queD-queE-folE-queC
  Element: TAAGACAGTTCGCAA... at -124 (score 18.4)
  COG1924 (CAC3622): Activator of 2-hydroxyglutaryl-CoA dehydratase (HSP70-class ATPase domain)
  COG1775 (CAC3623): Benzoyl-CoA reductase/2-hydroxyglutaryl-CoA dehydratase subunit, BcrC/BadD/HgdB
  queD (CAC3624): Queuosine biosynthesis QueD, PTPS-I
  queE (CAC3625): Queuosine Biosynthesis QueE Radical SAM
  folE (CAC3626): GTP cyclohydrolase I (EC 3.5.4.16) type 1
  queC (CAC3627): Queuosine Biosynthesis QueC ATPase
